Loratadine H1-Antihistamine Action (SMP0060195, PW061144)

Organism: Homo sapiens
Category: Metabolite Pathway / Drug Action

Summary:
Loratadine is a second-generation tricyclic H1-antihistamine. H1-antihistamines interfere with the agonist action of histamine at the H1 receptor and are administered to attenuate inflammatory process in order to treat conditions such as allergic rhinitis, allergic conjunctivitis, and urticaria. Reducing the activity of the NF-κB immune response transcription factor through the phospholipase C and the phosphatidylinositol (PIP2) signalling pathways also decreases antigen presentation and the expression of pro-inflammatory cytokines, cell adhesion molecules, and chemotactic factors. Furthermore, lowering calcium ion concentration leads to increased mast cell stability which reduces further histamine release. First-generation antihistamines readily cross the blood-brain barrier and cause sedation and other adverse central nervous system (CNS) effects (e.g. nervousness and insomnia). Second-generation antihistamines are more selective for H1-receptors of the peripheral nervous system (PNS) and do not cross the blood-brain barrier. Consequently, these newer drugs elicit fewer adverse drug reactions.

Steps:
1. Transport: Calcium [Endoplasmic Reticulum] => Calcium [Cytoplasm]; transporter: Inositol 1,4,5-trisphosphate receptor type 1 (ITPR1)
2. Histamine H1 receptor (Homo sapiens)_Gαq (Homo sapiens)_Guanosine diphosphate_Gβγ (Homo sapiens) (HRH1, GNAQ, GNB1, GNG2) => Histamine_Histamine H1 receptor (Homo sapiens) (HRH1) + Guanosine triphosphate_Gαq (Homo sapiens) (GNAQ) + Gβγ (GNB1, GNG2); in Cell Membrane
3. Water + phosphatidylinositol 4,5-bisphosphate => 1,2-diacyl-sn-glycerol + Inositol 1,4,5-trisphosphate; enzyme: 1-phosphatidylinositol 4,5-bisphosphate phosphodiesterase beta-1 (PLCB1); in Cell Membrane

Regulation:
Loratadine inhibits (-) [Histamine:Histamine H1 receptor]
[Guanosine triphosphate:Gαq] activates (+) Phospholipase C, beta 1
Histamine activates (+) [Histamine H1 receptor:Gαq:Guanosine diphosphate:Gβγ]
1,2-Diacyl-sn-glycerol activates (+) protein kinase C beta
Inositol 1,4,5-trisphosphate activates (+) Inositol 1,4,5-trisphosphate receptor type 1 (ITPR1)
protein kinase C beta activates (+) Nuclear factor NF-kappa-B p105 subunit (NFKB1)
Calcium activates (+) protein kinase C beta

Linked pathways:
Mast Cells Release Histamine via Histamine

Proteins:
Gβ (GNB1, P62873); Protein kinase C beta type (PRKCB, P05771); Inositol 1,4,5-trisphosphate receptor type 1 (ITPR1, Q14643); Guanine nucleotide-binding protein G(q) subunit alpha (GNAQ, P50148); 1-phosphatidylinositol 4,5-bisphosphate phosphodiesterase beta-1 (PLCB1, Q9NQ66); Gγ (GNG2, P59768); Nuclear factor NF-kappa-B p105 subunit (NFKB1, P19838); Histamine H1 receptor (HRH1, P35367)

Metabolites:
1,2-diacyl-sn-glycerol; Calcium; Guanosine diphosphate; Guanosine triphosphate; Histamine; Inositol 1,4,5-trisphosphate; Loratadine; Water; phosphatidylinositol 4,5-bisphosphate

References:
PMID 22035879, PMID 7913608, PMID 2174351, PMID 11118617, PMID 10760467, PMID 9628581, PMID 27108799, PMID 3095147, PMID 16710414, PMID 10833460, PMID 17974005